EC 6.3.2.13: UDP-N-acetylmuramoyl-L-alanyl-D-glutamate-2,6-diaminopimelate ligase (BRENDA) (part 2 of 2)
Reaction: ATP + UDP-N-acetyl-alpha-D-muramoyl-L-alanyl-D-glutamate + meso-2,6-diaminoheptanedioate = ADP + phosphate + UDP-N-acetyl-alpha-D-muramoyl-L-alanyl-gamma-D-glutamyl-meso-2,6-diaminoheptanedioate

kcat:
- 0.05 s-1 for ATP (mutant N449D, pH 8.5, 37°C, co-substrate: UDP-MurNAc-L-Ala-D-Glu, meso-2,6-diaminoheptanedioate); Mycobacterium tuberculosis [Basavannacharya 2010a]
- 0.06 s-1 for ATP (mutant R451A, pH 8.5, 37°C, co-substrate: UDP-MurNAc-L-Ala-D-Glu, meso-2,6-diaminoheptanedioate); Mycobacterium tuberculosis [Basavannacharya 2010a]
- 0.08 s-1 for ATP (mutant K157A, pH 8.5, 37°C, co-substrate: UDP-MurNAc-L-Ala-D-Glu, meso-2,6-diaminoheptanedioate); Mycobacterium tuberculosis [Basavannacharya 2010a]
- 0.1 s-1 for ATP (mutant D392A, pH 8.5, 37°C, co-substrate: UDP-MurNAc-L-Ala-D-Glu, meso-2,6-diaminoheptanedioate); Mycobacterium tuberculosis [Basavannacharya 2010a]
- 0.56 s-1 for ATP (mutant E220A, pH 8.5, 37°C, co-substrate: UDP-MurNAc-L-Ala-D-Glu, meso-2,6-diaminoheptanedioate); Mycobacterium tuberculosis [Basavannacharya 2010a]
- 1.03 s-1 for L-alanine (pH 9.6, 37°C, recombinant mutant MurEEr(HDNR/DNPR)); Erysipelothrix rhusiopathiae [Patin 2016]
- 1.11 s-1 for ATP (N-terminal deletion mutant, pH 8.5, 37°C, co-substrate: UDP-MurNAc-L-Ala-D-Glu, meso-2,6-diaminoheptanedioate); Mycobacterium tuberculosis [Basavannacharya 2010a]
- 1.3 s-1 for ATP (wild-type, pH 8.5, 37°C, co-substrate: UDP-MurNAc-L-Ala-D-Glu, meso-2,6-diaminoheptanedioate); Mycobacterium tuberculosis [Basavannacharya 2010a]
- 1.83 s-1 for ATP (pH 9.6, 37°C, recombinant His-tagged enzyme); Erysipelothrix rhusiopathiae [Patin 2016]
- 2.83 s-1 for L-alanine (pH 9.6, 37°C, recombinant His-tagged enzyme); Erysipelothrix rhusiopathiae [Patin 2016]
- 3.33 s-1 for UDP-N-acetyl-alpha-D-muramoyl-L-alanyl-D-glutamate (pH 9.6, 37°C, recombinant His-tagged enzyme); Erysipelothrix rhusiopathiae [Patin 2016]
- 3.67 s-1 for UDP-N-acetyl-alpha-D-muramoyl-L-seryl-D-glutamate (pH 9.6, 37°C, recombinant His-tagged enzyme); Erysipelothrix rhusiopathiae [Patin 2016]
- 4.17 s-1 for meso-2,6-diaminoheptanedioate (pH 9.6, 37°C, recombinant His-tagged enzyme); Erysipelothrix rhusiopathiae [Patin 2016]
- 4.83 s-1 for meso-2,6-diaminoheptanedioate (pH 9.6, 37°C, recombinant mutant MurEEr(HDNR/DNPR)); Erysipelothrix rhusiopathiae [Patin 2016]
- 8.83 s-1 for UDP-N-acetyl-alpha-D-muramoyl-glycyl-D-glutamate (pH 9.6, 37°C, recombinant His-tagged enzyme); Erysipelothrix rhusiopathiae [Patin 2016]

kcat/KM:
- 0.016 mM-1 s-1 for L-alanine (pH 9.6, 37°C, recombinant mutant MurEEr(HDNR/DNPR)); Erysipelothrix rhusiopathiae [Patin 2016]
- 0.054 mM-1 s-1 for meso-2,6-diaminoheptanedioate (pH 9.6, 37°C, recombinant His-tagged enzyme); Erysipelothrix rhusiopathiae [Patin 2016]
- 0.483 mM-1 s-1 for meso-2,6-diaminoheptanedioate (pH 9.6, 37°C, recombinant mutant MurEEr(HDNR/DNPR)); Erysipelothrix rhusiopathiae [Patin 2016]
- 1.57 mM-1 s-1 for L-alanine (pH 9.6, 37°C, recombinant His-tagged enzyme); Erysipelothrix rhusiopathiae [Patin 2016]
- 11.44 mM-1 s-1 for ATP (pH 9.6, 37°C, recombinant His-tagged enzyme); Erysipelothrix rhusiopathiae [Patin 2016]
- 17.48 mM-1 s-1 for UDP-N-acetyl-alpha-D-muramoyl-L-seryl-D-glutamate (pH 9.6, 37°C, recombinant His-tagged enzyme); Erysipelothrix rhusiopathiae [Patin 2016]
- 20.81 mM-1 s-1 for UDP-N-acetyl-alpha-D-muramoyl-L-alanyl-D-glutamate (pH 9.6, 37°C, recombinant His-tagged enzyme); Erysipelothrix rhusiopathiae [Patin 2016]
- 38.39 mM-1 s-1 for UDP-N-acetyl-alpha-D-muramoyl-glycyl-D-glutamate (pH 9.6, 37°C, recombinant His-tagged enzyme); Erysipelothrix rhusiopathiae [Patin 2016]

Specific activity:
- 0.00259 µmol/min/mg; Escherichia coli [Abo-Ghalia 1985]
- 0.0047 µmol/min/mg (K224A mutant); Escherichia coli [Dementin 2001]
- 0.0393 µmol/min/mg; Escherichia coli [Michaud 1990]
- 0.078 µmol/min/mg (K224A mutant, in the presence of 500 mM propionate); Escherichia coli [Dementin 2001]
- 0.625 µmol/min/mg (recombinant His-tagged MurE); Escherichia coli [Gordon 2001]
- 1.24 µmol/min/mg (recombinant wild-type MurE); Escherichia coli [Dementin 2001]
- 3.15 µmol/min/mg; Bacillus cereus [Mizuno 1971, Mizuno 1968]
- 3.31 µmol/min/mg (recombinant MurE); Pseudomonas aeruginosa [Azzolina 2001]

Function:
- MurE substrate binding sitestructures and three-dimensional structure modeling by homology modeling method, structure comparisons of Mur ligases, detailed overview. Identification of residues playing an important role in the catalytic activity of each of the Mur enzymes, docking of enzyme and substrate and ATP; Mycobacterium leprae [Shanmugam 2012]
- protein-protein interaction network of MurC, D, E, and F synthetases, overview; Mycobacterium tuberculosis [Munshi 2013]
- the HDNR motif plays a role in the interaction of the enzyme with L-alanine and meso-diaminopimelic acid. ENzyme structure homology modeling; Erysipelothrix rhusiopathiae [Patin 2016]
- evolution (the DNPR motif that is characteristic of meso-diaminopimelate-adding enzymes is replaced by HDNR); Erysipelothrix rhusiopathiae [Patin 2016]
- physiological function (ATP-dependent Mur ligases play essential roles in the biosynthesis of cell wall peptidoglycan as they catalyze the ligation of key amino acid residues to the stem peptide at the expense of ATP hydrolysis); Mycobacterium tuberculosis [Munshi 2013]

Localisation:
- cell wall; Mycobacterium tuberculosis [Munshi 2013]
- cytoplasm; Escherichia coli, Lysinibacillus sphaericus, Pseudomonas aeruginosa [Abo-Ghalia 1985, Tipper 1976, Michaud 1990, Azzolina 2001, Dementin 2001, Gordon 2001]
- forespore (endospore); Bacillus subtilis [Reusch 1982]
- soluble (vegetative cells); Bacillus subtilis [Reusch 1982]

Source tissue:
- sporulating cell (enzyme activity is required exclusively for cortical peptidoglycan synthesis, it is absent during vegetative growth, and is synthesized during forespore maturation); Lysinibacillus sphaericus [Tipper 1976]
- sporulating cell (the enzyme is absent from cells harvested before 4 h of sporulation); Lysinibacillus sphaericus [Linnett 1974]
- vegetative; Bacillus subtilis [Reusch 1982]

Variants:
- construction of an enzyme mutant MurEEr(HDNR/DNPR) with exchange of the HDNR morif to a DNPR motif, which is characteristic of meso-diaminopimelate-adding enzymes. The mutant shows increased activity with substrate meso-2,6-diaminoheptanedioate and reduced activity with substrate L-alanine; Erysipelothrix rhusiopathiae [Patin 2016]
- D392A (kcat lower than wild-type, Km (meso-2,6-diaminoheptanedioate) and Km (ATP) higher than wild-type, Km (UDP-MurNAc-L-Ala-D-Glu) lower than wild-type, mutant shows hydrolysis of ATP uncoupled from catalysis. The ATP hydrolysis rate is enhanced by at least partial occupation of the uridine nucleotide dipeptide binding site, mutant shows very high activity with all the amino acids, uridine sugar precursors and nucleotides tested compared to wild type and moreover, reaching up to 100%); Mycobacterium tuberculosis [Basavannacharya 2010a]
- D399A (site-directed mutagenesis, inactive mutant); Erysipelothrix rhusiopathiae [Patin 2016]
- D399N (site-directed mutagenesis, almost inactive mutant); Erysipelothrix rhusiopathiae [Patin 2016]
- DELTA1-24 (N-terminal deletion mutant, kcat comparable to wild-type, Km values comparable to wild-type, mutant shows similar results to the wild-type with all the nucleotides, UDP-MurNAc peptides and amino acids); Mycobacterium tuberculosis [Basavannacharya 2010a]
- E220A (kcat lower than wild-type, Km (ATP) and Km (UDP-MurNAc-L-Ala-D-Glu), Km (meso-2,6-diaminoheptanedioate) lower than wild-type, mutant shows hydrolysis of ATP uncoupled from catalysis. The ATP hydrolysis rate is enhanced by atleast partial occupation of the uridine nucleotide dipeptide binding site, mutant shows very high activity with all the amino acids, uridine sugar precursors and nucleotides tested compared to wild type and moreover, reaching up to 100%); Mycobacterium tuberculosis [Basavannacharya 2010a]
- F340A (site-directed mutagenesis, almost inactive mutant); Erysipelothrix rhusiopathiae [Patin 2016]
- F340Y (site-directed mutagenesis, the mutant shows reduced activity with substrate L-alanine and meso-2,6-diaminoheptanedioate compared to wild-type enzyme); Erysipelothrix rhusiopathiae [Patin 2016]
- H398A (site-directed mutagenesis, the mutant shows reduced activity with substrate L-alanine and meso-2,6-diaminoheptanedioate compared to wild-type enzyme); Erysipelothrix rhusiopathiae [Patin 2016]
- H398D (site-directed mutagenesis, the mutant shows highly reduced activity with substrate L-alanine and meso-2,6-diaminoheptanedioate compared to wild-type enzyme); Erysipelothrix rhusiopathiae [Patin 2016]
- K157A (kcat lower than wild-type, Km (meso-2,6-diaminoheptanedioate), Km (UDP-MurNAc-L-Ala-D-Glu) and Km (ATP) lower than wild-type, mutant shows hydrolysis of ATP uncoupled from catalysis. The ATP hydrolysis rate is enhanced by at least partial occupation of the uridine nucleotide dipeptide binding site, mutant shows very high activity with all the amino acids, uridine sugar precursors and nucleotides tested compared to wild type and moreover, reaching up to 100%); Mycobacterium tuberculosis [Basavannacharya 2010a]
- N400A (site-directed mutagenesis, the mutant shows reduced activity with substrate L-alanine and meso-2,6-diaminoheptanedioate compared to wild-type enzyme); Erysipelothrix rhusiopathiae [Patin 2016]
- N400P (site-directed mutagenesis, the mutant shows slightly reduced activity with substrate meso-2,6-diaminoheptanedioate, but increased activity with substrate L-alanine compared to wild-type enzyme); Erysipelothrix rhusiopathiae [Patin 2016]
- N449D (kcat lower than wild-type, Km (ATP) and Km (meso-2,6-diaminoheptanedioate) higher than wild-type, Km (UDP-MurNAc-L-Ala-D-Glu) lower than wild-type, mutant shows similar results to the wild-type with all the nucleotides, UDP-MurNAc peptides and amino acids, except D-Lys, which shows a slightly higher activity for mutant N449D); Mycobacterium tuberculosis [Basavannacharya 2010a]
- R401A (site-directed mutagenesis, almost inactive mutant); Erysipelothrix rhusiopathiae [Patin 2016]
- R451A (kcat lower than wild-type, Km (ATP) comparable to wild-type, Km (meso-2,6-diaminoheptanedioate) higher than wild-type, Km (UDP-MurNAc-L-Ala-D-Glu) lower than wild-type, significant activity in the presence of L-Lys, D-Lys, DL-ornithine and D-Glu for mutant R451A with similar activities as wild type for all the nucleotides and UDP-MurNAc peptides tested); Mycobacterium tuberculosis [Basavannacharya 2010a]

Subunits:
- MurE domain structure and three-dimensional structure modeling by homology modeling method, structure comparisons of Mur ligases overview; Mycobacterium leprae [Shanmugam 2012]
- monomer (1 * 56000, SDS-PAGE); Escherichia coli [Michaud 1990]

Molecular weight:
- 55000 Da (SDS-PAGE); Pseudomonas aeruginosa [Paradis-Bleau 2009]
- 56000 Da (1 * 56000, SDS-PAGE); Escherichia coli [Michaud 1990]
- 56000 Da (SDS-PAGE); Thermotoga maritima [Boniface 2006]
- 62000 Da (gel filtration); Escherichia coli [Michaud 1990]

pH optimum:
- 8; Escherichia coli [Michaud 1990]
- 8 (assay at); Pseudomonas aeruginosa [Paradis-Bleau 2009]
- 8.3; Bacillus cereus [Mizuno 1971]
- 8.3-9; Bacillus cereus [Mizuno 1968]
- 8.5 (assay at); Mycobacterium tuberculosis [Basavannacharya 2010a, Munshi 2013]
- 8.5-9.2 (vegetative cells); Bacillus subtilis [Reusch 1982]
- 8.8-9.9 (endospores); Bacillus subtilis [Reusch 1982]
- 9.6 (assay at); Erysipelothrix rhusiopathiae [Patin 2016]

pH range:
- 7.2-9.5 (about 40% of maximal activity at pH 7.2 and 9.5); Escherichia coli [Michaud 1990]
- 9.4; Thermotoga maritima [Boniface 2006]

Temperature optimum:
- 35-40 °C; Mycobacterium tuberculosis [Munshi 2013]
- 37 °C (assay at); Mycobacterium tuberculosis, Erysipelothrix rhusiopathiae [Basavannacharya 2010a, Patin 2016]
- 68 °C; Thermotoga maritima [Boniface 2006]

Temperature range:
- 37 °C (the enzyme has 25% of its maximum activity at 37°C); Thermotoga maritima [Boniface 2006]

Thermal stability:
- 10-40 °C (purified recombinant His-tagged enzyme, stable up to); Mycobacterium tuberculosis [Munshi 2013]

Storage:
- -18°C, retains more than 80% of the activity after 3 months; Bacillus cereus [Mizuno 1971]
- -20°C, complete loss of activity after 2 d; Escherichia coli [Michaud 1990]

Crystal structure:
- computational docking of inhibitors to crystal structure. Uracil recognition site is a probable binding site for quinolone inhibitors; Mycobacterium tuberculosis [Guzman 2011]
- crystals of native and selenomethionine MurE are grown in the presence of UDP-N-acetylmuramoyl-L-alanyl-D-glutamate, 0.002 ml of protein solution containing 10 mg/ml enzyme, 20 mM HEPES, pH 7.5 200 mM NaCl, 5 mM dithiothreitol and 1 mM UDP-N-acetylmuramoyl-L-alanyl-D-glutamate, are equilibrated together with 0.002 ml reservoir buffer consisting of 100 mM HEPES, pH 7.5, 13% polyethylene glycol monomethyl ether 5000, 500 mM LiCl, 10% isopropanol and 5 mM dithiothreitol, against 1 ml reservoir buffer, crystals diffract to 2.0 A; Escherichia coli [Gordon 2001]
- modeling of the threedimensional structure using comparative modeling methods based on the X-ray crystal structure of MurE from Escherichia coli. The 3D-structure was docked with its substrates meso-diaminopimelic acid and UDP-N-acetylmuramoyl-glycyl-D-glutamate and its product UDP-N-acetyl muramoyl-glycyl-D-Glu-meso-diaminopimelate and also with ATP. The carboxylic acid group of UDP-N-acetylmuramoyl-glycyl-D-glutamate is positioned in proximity to gamma-phosphate of the ATP to facilitate the formation of acylphosphate intermediate. The orientation of an amino group of diaminopimelate facilitates the nucleophilic attack to form the product; Mycobacterium leprae [Shanmugam 2012]
- to 3.0 A resolution in the presence of the substrate UDP-MurNAc-L-Ala-D-Glu. Protein consists of 3 domains consisting of residues 25-139,140-378 and 379-535, respectively. The UAG ligand binds to both domains 1 and 2 with the UDP portion binding to domain 1 and the peptide to domain 2. The substrate molecule UAG is bound between domains 1 and 2; Mycobacterium tuberculosis [Basavannacharya 2010b]

Cloning:
- expresision of His-tagged MurE in Escherichia coli; Escherichia coli [Dementin 2001]
- expressed in Escherichia coli as a His-tagged fusion protein; Mycobacterium tuberculosis [Basavannacharya 2010a]
- expressed in Escherichia coli strains BL21(DE3)/pLysS and DH5alpha; Thermotoga maritima [Boniface 2006]
- expression in Escherichia coli; Pseudomonas aeruginosa, Mycobacterium tuberculosis [Azzolina 2001, Basavannacharya 2010b]
- expression of His-tagged MurE and selenomethionine-MurE in Escherichia coli; Escherichia coli [Gordon 2001]
- gene murE or Rv2158c, located in the division/cell wall (dcw) cluster,, identification of a promoter driving the co-transcription of mur synthetases along with key cell division genes such as ftsQ and ftsW, recombinant expression of His6-tagged enzyme in Escherichia coli BL21(DE3)/pLysS and Pseudomonas putida KT2442, subcloning in Escherichia coli strain DH5alpha.. Coexpression of genes murC/D/E/F/nat and genes pknA, pknB, murI, dapF, ddlA, namH, Rv2160c, ftsW, ftsQ, ftsZ, sepF, wag31 in Mycobacterium smegmatis; Mycobacterium tuberculosis [Munshi 2013]
- gene murE, recombinant overexpression of His-tagged wild-type and mutant enzymes in Escherichia coli strain BL21(DE3)/pLysS, subcloning in Escherichia coli strain DH5alpha; Erysipelothrix rhusiopathiae [Patin 2016]

Purification:
- Ni2+-nitrilotriacetate-agarose chromatography; Thermotoga maritima [Boniface 2006]
- partial; Escherichia coli [Abo-Ghalia 1985]
- recombinant His-tagged MurE, Ni2+-nitrilotriacetate agarose; Escherichia coli [Gordon 2001]
- recombinant His-tagged wild-type and mutant enzyme from Escherichia coli strain BL21(DE3)/pLysS by nickel affinity chromatography; Erysipelothrix rhusiopathiae [Patin 2016]
- recombinant MurE; Escherichia coli [Dementin 2001]
- recombinant MurE, Talon resin; Pseudomonas aeruginosa [Azzolina 2001]
- using Ni-NTA chromatography; Mycobacterium tuberculosis [Basavannacharya 2010a]

Names used:
- amide ligase; Pseudomonas aeruginosa [Paradis-Bleau 2009]
- Meso-diaminopimelate-adding enzyme; Erysipelothrix rhusiopathiae [Patin 2016]
- Mur ligase; Mycobacterium tuberculosis [Munshi 2013]
- MurE; Pseudomonas aeruginosa, Escherichia coli, Staphylococcus aureus, Mycobacterium leprae, Mycobacterium tuberculosis, Erysipelothrix rhusiopathiae [Azzolina 2001, Dementin 2001, Gordon 2001, Ludovice 1998, Herve 2007, Humljan 2006, Paradis-Bleau 2009, Shanmugam 2012, Basavannacharya 2010a, Munshi 2013, Patin 2016]
- MurE synthetase; Thermotoga maritima, Mycobacterium tuberculosis [Boniface 2006, Munshi 2013]
- MurEEr; Erysipelothrix rhusiopathiae [Patin 2016]
- peptidoglycan MurE ligase; Erysipelothrix rhusiopathiae [Patin 2016]
- UDP-N-acetylmuramyl tripeptide synthetase; Staphylococcus aureus [Ludovice 1998]

References:
[Linnett 1974] Linnett, P.E.; Tipper, D.J. Cell wall polymers of Bacillus sphaericus: activities of enzymes involved in peptidoglycan precursor synthesis during sporulation (1974), J. Bacteriol., 120, 342-354.
[Abo-Ghalia 1985] Abo-Ghalia, M.; Michaud, C.; Blanot D.; van Heijenoort, J. Specificity of the uridine-diphosphate-N-acetylmuramyl-L-alanyl-D-glutamate:meso-2,6-diaminopimelate synthetase from Escherichia coli (1985), Eur. J. Biochem., 153, 81-87.
[Mizuno 1971] Mizuno, Y.; Ito, E. Diaminopimelic-adding enzyme (Bacillus cereus) (1971), Methods Enzymol., 17B, 150-154.
[Mizuno 1968] Mizuno, Y.; Ito, E. Purification and properties of uridine diphosphate N-acetylmuramyl-L-alanyl-D-glutamate:meso-2,6-diaminopimelate ligase (1968), J. Biol. Chem., 243, 2665-2672.
[Tipper 1976] Tipper, D.J.; Linnett, P.E. Distribution of peptidoglycan synthetase activities between sporangia and forespores in sporulating cells of Bacillus sphaericus (1976), J. Bacteriol., 126, 213-221.
[Michaud 1990] Michaud, C.; Mengin-Lecreulx, D.; van Heijenoort, J.; Blanot, D. Over-production, purification and properties of the uridine-diphosphate-N-acetylmuramoyl-L-alanyl-D-glutamate:meso-2,6-diaminopimelate ligase from Escherichia coli (1990), Eur. J. Biochem., 194, 853-861.
[Reusch 1982] Reusch, V.M.; Hale, S.G.; Hurly, B.J. Levels of cell wall enzymes in endospores and vegetative cells of Bacillus subtilis (1982), J. Bacteriol., 152, 1147-1153.
[Azzolina 2001] Azzolina, B.A.; Yuan, X.; Anderson, M.S.; El-Sherbeini, M. The cell wall and cell division gene cluster in the Mra operon of Pseudomonas aeruginosa: Cloning, production, and purification of active enzymes (2001), Protein Expr. Purif., 21, 393-400.
[Dementin 2001] Dementin, S.; Bouhss, A.; Auger, G.; Parquet, C.; Mengin-Lecreulx, D.; Dideberg, O.; van Heijenoort, J.; Blanot, D. Evidence of a functional requirement for a carbamoylated lysine residue in MurD, MurE and MurF synthetases as established by chemical rescue experiments (2001), Eur. J. Biochem., 268, 5800-5807.
[Gordon 2001] Gordon, E.; Flouret, B.; Chantalat, L.; van Heijenoort, J.; Mengin-Lecreulx, D.; Dideberg, O. Crystal structure of UDP-N-acetylmuramoyl-L-alanyl-D-glutamate:meso-diaminopimelate ligase from Escherichia coli (2001), J. Biol. Chem., 276, 10999-11006.
[Ludovice 1998] Ludovice, A.M.; Wu, S.W.; de Lencastre, H. Molecular cloning and DNA sequencing of the Staphylococcus aureus UDP-N-acetylmuramyl tripeptide synthetase (murE) gene, essential for the optimal expression of methicillin resistance (1998), Microb. Drug Resist., 4, 85-90.
[Herve 2007] Herve, M.; Boniface, A.; Gobec, S.; Bianot, D.; Mengin-Lecreulx, D. Biochemical characterization and physiological properties of Escherichia coli UDP-N-acetylmuramate:L-alanyl-gamma-D-glutamyl-meso-diaminopimelate ligase (2007), J. Bacteriol., 189, 3987-3995.
[Boniface 2006] Boniface, A.; Bouhss, A.; Mengin-Lecreulx, D.; Blanot, D. The MurE synthetase from Thermotoga maritima is endowed with an unusual D-lysine adding activity (2006), J. Biol. Chem., 281, 15680-15686.
[Humljan 2006] Humljan, J.; Kotnik, M.; Boniface, A.; Solmajer, T.; Urleb, U.; Blanot, D.; Gobec, S. A new approach towards peptidosulfonamides: synthesis of potential inhibitors of bacterial peptidoglycan biosynthesis enzymes MurD and MurE (2006), Tetrahedron, 62, 10980-10988.
[Paradis-Bleau 2009] Paradis-Bleau, C.; Lloyd, A.; Sanschagrin, F.; Maaroufi, H.; Clarke, T.; Blewett, A.; Dowson, C.; Roper, D.I.; Bugg, T.D.; Levesque, R.C. Pseudomonas aeruginosa MurE amide ligase: enzyme kinetics and peptide inhibitor (2009), Biochem. J., 421, 263-272.
[Guzman 2011] Guzman, J.D.; Wube, A.; Evangelopoulos, D.; Gupta, A.; Huefner, A.; Basavannacharya, C.; Rahman, M.M.; Thomaschitz, C.; Bauer, R.; McHugh, T.D.; Nobeli, I.; Prieto, J.M.; Gibbons, S.; Bucar, F.; Bhakta, S. Interaction of N-methyl-2-alkenyl-4-quinolones with ATP-dependent MurE ligase of Mycobacterium tuberculosis: antibacterial activity, molecular docking and inhibition kinetics (2011), J. Antimicrob. Chemother., 66, 1766-1772.
[Shanmugam 2012] Shanmugam, A.; Natarajan, J. Comparative modeling of UDP-N-acetylmuramoyl-glycyl-D-glutamate-2,6-diaminopimelate ligase from Mycobacterium leprae and analysis of its binding features through molecular docking studies (2012), J. Mol. Model., 18, 115-125.
[Basavannacharya 2010a] Basavannacharya, C.; Moody, P.R.; Munshi, T.; Cronin, N.; Keep, N.H.; Bhakta, S. Essential residues for the enzyme activity of ATP-dependent MurE ligase from Mycobacterium tuberculosis (2010), Protein Cell, 1, 1011-1022.
[Basavannacharya 2010b] Basavannacharya, C.; Robertson, G.; Munshi, T.; Keep, N.; Bhakta, S. ATP-dependent MurE ligase in Mycobacterium tuberculosis: Biochemical and structural characterisation (2010), Tuberculosis, 90, 16-24.
[Munshi 2013] Munshi, T.; Gupta, A.; Evangelopoulos, D.; Guzman, J.D.; Gibbons, S.; Keep, N.H.; Bhakta, S. Characterisation of ATP-dependent Mur ligases involved in the biogenesis of cell wall peptidoglycan in Mycobacterium tuberculosis (2013), PLoS ONE, 8, e60143.
[Patin 2016] Patin, D.; Turk, S.; Barreteau, H.; Mainardi, J.L.; Arthur, M.; Gobec, S.; Mengin-Lecreulx, D.; Blanot, D. Unusual substrate specificity of the peptidoglycan MurE ligase from Erysipelothrix rhusiopathiae (2016), Biochimie, 121, 209-218 .